A drug group

Class:
- Antibacterial

The drug group described above: First-generation cephalosporin
KEGG drug group DG01774

Members:
- Cephalexin
- D00263  Cefalexin (JP19)  <JP>
- D00906  Cephalexin (USP)  <US>
- D03438  Cephalexin hydrochloride (USP)
- D01075  Cephaloridine (USAN); Cefaloridine (JAN/INN)
- Cefalotin
- D07635  Cefalotin (BAN)
- D00907  Cephalothin sodium (USP); Cefalotin sodium (JP19)  <JP>
- Cefazolin
- D02299  Cefazolin (USP)
- D00905  Cefazolin sodium (JP19/USP)  <JP/US>
- D02226  Cefazolin sodium hydrate (JP19)  <JP>
- Cefadroxil
- D00257  Cefadroxil (JAN)
- D02353  Cefadroxil (USP)  <US>
- D07237  Cefazedone (INN)
- Cefatrizine
- D02406  Cefatrizine (USAN)
- D02711  Propylene glycolate cefatrizine (JP19)
- cephapirin
- D07636  Cefapirin (BAN)
- D00908  Cephapirin sodium (USP); Cefapirin sodium (JAN)
- D07637  Cephapirin benzathine (USP)
- D00264  Cephradine (USP); Cefradine (JAN/INN)
- Cefacetrile
- D07629  Cefacetrile (INN)
- D01262  Cephacetrile sodium (USAN); Cefacetrile sodium (JAN)
- Cefroxadine
- D01528  Cefroxadine (USAN)
- D05026  Cefroxadine hydrate (JP19)  <JP>
- Ceftezole
- D07656  Ceftezole (INN)
- D01517  Ceftezole sodium (JAN)

Comment:
- ATC code: J01DB
